JKD, zinc finger protein JACKDAW (Arabidopsis thaliana)
=======================================================

Lipid-related gene in the LIPID MAPS Proteome Database (LMP011453). Gene ID 831919. UniProt Q700D2.

Synonyms: F15A17.180; F15A17_180; JACKDAW; JKD
GO function: DNA binding (IEA); metal ion binding (IEA); protein homodimerization activity (IPI); sequence-specific DNA binding transcription factor activity (ISS)
GO process: regulation of cell division (IMP); regulation of epidermal cell differentiation (IMP); regulation of meristem growth (IMP); regulation of transcription, DNA-templated (TAS); root development (IMP); transcription, DNA-templated (IEA)
GO component: nucleus (IEA)
Domains: Zinc finger C2H2-type/integrase DNA-binding domain; Zinc finger, C2H2; Zinc finger, C2H2-like